# Pon2
Organism: Mus musculus
Protein name: Serum paraoxonase/arylesterase 2

Receptors in cell-cell communication lists:
Htr2a (5-hydroxytryptamine receptor 2A): listed by Baccin 2020, Cain 2020, CellTalkDB, OmniPath ligrecextra, Skelly 2018; secreted ligand; curators' verdict: not expressed; PMID 16537434